A KEGG ortholog group

Name of this ortholog: SPX domain-containing protein 1/2
KEGG ortholog K28991
Symbol: SPX1_2

## Genes in model organisms
  Arabidopsis thaliana (thale cress): SPX2, SPX1
  Oryza sativa japonica (Japanese rice): OsJ_21901
